Pathway figure: Interstrand crosslink repair pathway in prokaryotes
Paper: DNA crosslinking damage and cancer - a tale of friend and foe. Yaling Huang, et al. Transl Cancer Res. ;2(3):144-154. PMC3755464, F1
Candidate Homo sapiens genes, from OCR of the figure and alias matching: POLI, RAD51, RASA1

Caption: Interstrand crosslink repair pathway in prokaryotes. This pathway includes nucleotide excision repair and homologous recombination, which is error free (indicated as blue DNA patches). Note, this model is adapted from the one proposed by Cole. et al. in 1973 ()
